MNXR114160: (2S,3S)-3-methylphenylalanine:2-oxoglutarate aminotransferase

Reaction: 2-oxoglutarate (MNXM1368744) + (3S)-3-methyl-L-phenylalanine (MNXM146324) = (3S)-2-oxo-3-phenylbutanoate (MNXM145715) + L-glutamate (MNXM741173)
Mass and charge balanced.
Compounds:
- 2-oxoglutarate (MNXM1368744; chebi:16810), C5H4O5, charge -2, SMILES O=C([O-])CCC(=O)C(=O)[O-]
- (3S)-3-methyl-L-phenylalanine (MNXM146324; chebi:76864), C10H13NO2, charge 0, SMILES C[C@@H](C1=CC=CC=C1)[C@H]([NH3+])C(=O)[O-]
- (3S)-2-oxo-3-phenylbutanoate (MNXM145715; chebi:74119), C10H9O3, charge -1, SMILES C[C@H](C(=O)C(=O)[O-])C1=CC=CC=C1
- L-glutamate (MNXM741173; chebi:29985), C5H8NO4, charge -1, SMILES [NH3+][C@@H](CCC(=O)[O-])C(=O)[O-]
EC numbers: 2.6.1.107 (beta-methylphenylalanine transaminase); 2.6.1.57 (aromatic-amino-acid transaminase)

The same reaction in each source database:
- KEGG R10845 ((2S,3S)-3-methylphenylalanine:2-oxoglutarate aminotransferase): (2S,3S)-3-Methylphenylalanine + 2-Oxoglutarate <=> (3S)-2-Oxo-3-phenylbutanoate + L-Glutamate
- MetaCyc RXN-14469: (2S,3S)-3-methyl-L-phenylalanine + 2-oxoglutarate <=> (3S)-beta-methyl-phenylpyruvate + L-glutamate
- Rhea 39911: (3S)-3-methyl-L-phenylalanine + 2-oxoglutarate = (3S)-2-oxo-3-phenylbutanoate + L-glutamate
- ModelSEED rxn46324: 2-Oxoglutarate + (2S,3S)-2-amino-3-phenylbutanoate = L-Glutamate + (3S)-2-Oxo-3-phenylbutanoate
